# Bekanamycin (INN)
KEGG drug D07497
Also called: Kanamycin B

Properties:
* Formula: C18H37N5O10
* Exact mass: 483.2540
* Mol weight: 483.51
* Source: Streptomyces kanamyceticus

Efficacy:
* Antibacterial, Protein biosynthesis inhibitor

Targets:
* 30S ribosomal subunit

Pathways of the targets:
* Ribosome (ko03010)

Interactions:
* Biosynthesis
* map00524  Neomycin, kanamycin and gentamicin biosynthesis

Class:
* Antibacterial
* DG01447  Aminoglycoside antibiotic

Classification:
* Anatomical Therapeutic Chemical (ATC) classification > J ANTIINFECTIVES FOR SYSTEMIC USE > J01 ANTIBACTERIALS FOR SYSTEMIC USE > J01G AMINOGLYCOSIDE ANTIBACTERIALS > J01GB Other aminoglycosides > J01GB13 Bekanamycin
* Drug groups > Antibacterial > DG01447  Aminoglycoside antibiotic > DG00615  Bekanamycin
* Antimicrobials > Antibacterials > Protein biosynthesis inhibitor > Aminoglycoside

Comment:
* Same as: C00825
* ATC code: J01GB13
* Chemical structure group: DG00615

Cross-references:
* CAS: 4696-76-8
* PubChem: 51091822
* ChEBI: 28098
* PDB-CCD: 9CS[PDBj]
* LigandBox: D07497
* NIKKAJI: J8.763G
